Equation: L-trihomomethionine + 2 reduced [NADPH--hemoprotein reductase] + 2 O2 = (E)-6-(methylsulfanyl)hexanal oxime + 2 oxidized [NADPH--hemoprotein reductase] + CO2 + 3 H2O + 2 H(+)
Left side:
- L-trihomomethionine [L-trihomomethionine zwitterion]: CHEBI:134633; formula C8H17NO2S, charge 0; SMILES CSCCCCC[C@H]([NH3+])C(=O)[O-]
- 2 x reduced [NADPH--hemoprotein reductase]: GENERIC:11964; reactive part FMNH2 (CHEBI:57618)
- 2 x O2 [dioxygen]: CHEBI:15379; formula O2, charge 0; SMILES O=O
Right side:
- (E)-6-(methylsulfanyl)hexanal oxime: CHEBI:134681; formula C7H15NOS, charge 0; SMILES CSCCCCC/C=N/O
- CO2 [carbon dioxide]: CHEBI:16526; formula CO2, charge 0; SMILES O=C=O
- 2 x oxidized [NADPH--hemoprotein reductase]: GENERIC:11965; reactive part FMN (CHEBI:58210)
- 2 x H(+) [hydron]: CHEBI:15378; formula H, charge 1; SMILES [H+]
- 3 x H2O [water]: CHEBI:15377; formula H2O, charge 0; SMILES O
Reaction SMILES (left to right): CSCCCCC[C@H]([NH3+])C(=O)[O-].CC1=C(C)C=C2C(=C1)NC1=C(NC(=O)NC1=O)N2C[C@H](O)[C@H](O)[C@H](O)COP(=O)([O-])[O-].CC1=C(C)C=C2C(=C1)NC1=C(NC(=O)NC1=O)N2C[C@H](O)[C@H](O)[C@H](O)COP(=O)([O-])[O-].O=O.O=O>>CSCCCCC/C=N/O.CC1=C(C)C=C2C(=C1)/N=C1/C(=O)[N-]C(=O)N=C1N2C[C@H](O)[C@H](O)[C@H](O)COP(=O)([O-])[O-].CC1=C(C)C=C2C(=C1)/N=C1/C(=O)[N-]C(=O)N=C1N2C[C@H](O)[C@H](O)[C@H](O)COP(=O)([O-])[O-].O=C=O.[H]O[H].[H]O[H].[H]O[H].[H+].[H+]
Status: approved, chemically balanced.
Specific form of: an L-polyhomomethionine + 2 reduced [NADPH--hemoprotein reductase] + 2 O2 = an (E)-omega-(methylsulfanyl)-alkanal oxime + 2 oxidized [NADPH--hemoprotein reductase] + CO2 + 3 H2O + 2 H(+) (RHEA:51972)

Enzymes curated in Swiss-Prot (1 proteins, 1 organisms):
- Arabidopsis thaliana (Mouse-ear cress): CYP79F1 (Q949U1; experimental; PMID:11133994, PMID:12609033)

Literature: PMID:12609033, PMID:11133994

Enzyme classification: EC 1.14.14.42, homomethionine N-monooxygenase
Gene Ontology function: GO:0120526 homomethionine N-monooxygenase activity
Cross-references: MetaCyc RXNQT-4310; KEGG R08672
Comment: Multi-step reaction: RHEA:25711 + RHEA:25715 + RHEA:25719
Rhea entry RHEA:32723.
